MNXR194673: reaction in the MetaNetX namespace

Reaction: 2 diphosphate + (2E,6E,10E,14E)-geranylfarnesyl diphosphate = (2E,6E)-farnesyl diphosphate + 2 isopentenyl diphosphate
Mass and charge balanced.
Compounds:
- diphosphate (MNXM11; chebi:33019), HO7P2, charge -3, SMILES [H]OP(=O)([O-])OP(=O)([O-])[O-]
- (2E,6E,10E,14E)-geranylfarnesyl diphosphate (MNXM732668; chebi:57907), C25H41O7P2, charge -3, SMILES CC(C)=CCC/C(C)=C/CC/C(C)=C/CC/C(C)=C/CC/C(C)=C/COP(=O)([O-])OP(=O)([O-])[O-]
- (2E,6E)-farnesyl diphosphate (MNXM1363833; chebi:175763), C15H25O7P2, charge -3, SMILES CC(C)=CCC/C(C)=C/CC/C(C)=C/COP(=O)([O-])OP(=O)([O-])[O-]
- isopentenyl diphosphate (MNXM83; chebi:128769), C5H9O7P2, charge -3, SMILES C=C(C)CCOP(=O)([O-])OP(=O)([O-])[O-]

The same reaction in each source database:
- Rhea 66852: 2 isopentenyl diphosphate + (2E,6E)-farnesyl diphosphate = (2E,6E,10E,14E)-geranylfarnesyl diphosphate + 2 diphosphate
